Reaction: S-adenosyl-L-homocysteine (MNXM1102167) + H(+) (MNXM1) + N-methylpavine (MNXM30257) = S-adenosyl-L-methionine (MNXM1363767) + (+-)-pavine (MNXM146321)
Mass and charge balanced.
Compounds:
- S-adenosyl-L-homocysteine (MNXM1102167; chebi:57856), C14H20N6O5S, charge 0, SMILES NC1=NC=NC2=C1N=CN2[C@@H]1O[C@H](CSCC[C@H]([NH3+])C(=O)[O-])[C@@H](O)[C@H]1O
- H(+) (MNXM1; mnx:PROTON), H, charge 1, SMILES [H+]
- N-methylpavine (MNXM30257; chebi:76922), C21H26NO4, charge 1, SMILES COC1=CC2=C(C=C1OC)C1CC3=C(C=C(OC)C(OC)=C3)C(C2)[NH+]1C
- S-adenosyl-L-methionine (MNXM1363767; chebi:59789), C15H23N6O5S, charge 1, SMILES C[S+](CC[C@H]([NH3+])C(=O)[O-])C[C@H]1O[C@@H](N2C=NC3=C2N=CN=C3N)[C@H](O)[C@@H]1O
- (+-)-pavine (MNXM146321; chebi:76921), C20H24NO4, charge 1, SMILES COC1=CC2=C(C=C1OC)C1CC3=C(C=C(OC)C(OC)=C3)C(C2)[NH2+]1

The same reaction in each source database:
- KEGG: S-Adenosyl-L-methionine + (+/-)-Pavine <=> S-Adenosyl-L-homocysteine + N-Methylpavine
- MetaCyc: S-adenosyl-L-methionine + pavine => S-adenosyl-L-homocysteine + N-methylpavine + 2 H+
- Rhea: (+-)-pavine + S-adenosyl-L-methionine = N-methylpavine + S-adenosyl-L-homocysteine + H(+)
- ModelSEED: S-Adenosyl-L-methionine + (+/-)-Pavine = S-Adenosyl-homocysteine + 2 H+ + N-Methylpavine

Names: S-adenosyl-L-methionine:(+/-)-pavine N-methyltransferase; pavine N-methyltransferase
EC numbers: 2.1.1.300 (pavine N-methyltransferase)
Source identifiers: KEGG R10680, MetaCyc RXN-15244, Rhea 39979, ModelSEED rxn40422
MetaNetX MNXR196383
